MNXR174470: Ulp1 peptidase

Reaction: a mature small ubiquitin-like modifier (SUMO) peptide (MNXM21935) = a small ubiquitin-like modifier (SUMO) propeptide (MNXM21936)
Not balanced or not checked.
Compounds:
- a mature small ubiquitin-like modifier (SUMO) peptide (MNXM21935; metacycM:SUMO-peptides)
- a small ubiquitin-like modifier (SUMO) propeptide (MNXM21936; metacycM:SUMO-propeptides)
EC numbers: 3.4.22.68 (Ulp1 peptidase)

The same reaction in each source database:
- ModelSEED rxn18131 (Ulp1 peptidase; 3.4.22.68-RXN.c; Smt3-protein conjugate proteinase; Ubl-specific protease 1; Ulp1; Ulp1 endopeptidase; Ulp1 protease): SUMO-propeptides = SUMO-peptides
